# (+)-(3S,4R)-cis-3,4-Dihydroxy-3,4-dihydrofluorene
KEGG compound C07721

[Properties]
- Formula: C13H12O2
- Exact mass: 200.0837
- Mol weight: 200.23

[Reactions]
- Fluorene + Oxygen + NADH + H+ <=> (+)-(3S,4R)-cis-3,4-Dihydroxy-3,4-dihydrofluorene + NAD+ (R05423, EC 1.14.12.12)
- (+)-(3S,4R)-cis-3,4-Dihydroxy-3,4-dihydrofluorene <=> 3,4-Dihydroxyfluorene + 2 H+ (R07804, EC 1.3.1.-)

[Pathways]
- Polycyclic aromatic hydrocarbon degradation (map00624)
- Microbial metabolism in diverse environments (map01120)

[Cross-references]
- PubChem: 9923
- NIKKAJI: J2.374.460K
